Caption: After the LH surge, E2-induced ROS activates the IKK/NF-κB pathway by promoting IκB degradation. Simultaneously, LH stimulates progesterone (P4) synthesis through the LHR–cAMP–PKA–CYP11A1/3β-HSD axis. P4, via PGR activation, restores IκB and suppresses NF-κB signaling, thereby resolving inflammation and preserving luteal cell function. This E2–ROS–NF-κB and P4–PGR–IκB balance ensures a tightly regulated inflammatory transition during ovulation
Paper: Ovulation: A consequence of acute inflammation cultivated by E2-induced reactive oxygen species and triggered by progesterone withdrawal. Ying-Hsi Chen, et al. Tzu Chi Med J. 2025;37(4). PMC12574995, F2
Pathway figure: After the LH surge, E2-induced ROS activates the IKK/NFKB pathway by promoting IKB degradation
